Pathway: protoheme biosynthesis
Organism: Picosynechococcus sp. (strain ATCC 27264 / PCC 7002 / PR-6) (Agmenellum quadruplicatum)

Class: Porphyrin-containing compound metabolism

Sub-pathway: protoheme from protoporphyrin-IX
Step 1 of 1: Ferrochelatase, gene hemH (SYNPCC7002_A2589), UniProt B1XL79, EC 4.98.1.1
  heme b + 2 H(+) = protoporphyrin IX + Fe(2+) [RHEA:22584]
  Location: Cytoplasm
  Function: Catalyzes the ferrous insertion into protoporphyrin IX.
  Evidence for the pathway: by sequence model
